Chondroitin sulfate degradation in Homo sapiens
Subsystem of RECON1, a genome-scale metabolic model of Homo sapiens. It holds 44 reactions and 10 genes.

reaction | equation | compartment | EC | gene rule | PMID
Chondroitin sulfate A proteoglycan protease, lysosome (endosome) | Chondroitin sulfate A (GalNAc4S-GlcA) proteoglycan + H2O → Protein-linked serine residue (glycosaminoglycan attachment site) + Chondroitin sulfate A (GalNAc4S-GlcA), free chain | lysosome | - | - | -
Beta-N-acetylhexosaminidase A, lysosomal | Chondroitin sulfate A (GalNAc4S-GlcA), free chain + 2 H2O → N-Acetyl-D-galactosamine + Chondroitin sulfate A (GalNAc4S-GlcA), degradation product 2 + H+ + Sulfate | lysosome | - | HEXA or (HEXB and HEXA) | -
Beta-glucuronidase, lysosomal | Chondroitin sulfate A (GalNAc4S-GlcA), degradation product 2 + H2O → Chondroitin sulfate A (GalNAc4S-GlcA), degradation product 3 + D-Glucuronate | lysosome | - | GUSB | -
N-acetylgalactosamine-4-sulfatase, lysosomal | Chondroitin sulfate A (GalNAc4S-GlcA), degradation product 3 + H2O ⇌ Chondroitin sulfate A (GalNAc4S-GlcA), degradation product 4 + H+ + Sulfate | lysosome | - | ARSB or ARSB | -
Beta-N-acetylhexosaminidase, lysosomal | Chondroitin sulfate A (GalNAc4S-GlcA), degradation product 4 + H2O → N-Acetyl-D-galactosamine + Chondroitin sulfate A (GalNAc4S-GlcA), degradation product 5 | lysosome | - | HEXA or (HEXB and HEXA) or HEXB | -
Degradation of proteoglycan linkage region, lysosomal | Chondroitin sulfate A (GalNAc4S-GlcA), degradation product 5 + 4 H2O → 2 D-Galactose + D-Glucuronate + H+ + Sulfate + D-Xylose | lysosome | - | - | -
N-acetylgalactosamine-4-sulfatase, lysosomal | Chondroitin sulfate A (GalNAc4S-GlcA), free chain + H2O ⇌ Chondroitin sulfate A (GalNAc4S-GlcA), degradation product 1 + H+ + Sulfate | lysosome | - | ARSB or ARSB | -
Beta-N-acetylhexosaminidase, lysosomal | Chondroitin sulfate A (GalNAc4S-GlcA), degradation product 1 + H2O → N-Acetyl-D-galactosamine + Chondroitin sulfate A (GalNAc4S-GlcA), degradation product 2 | lysosome | - | HEXA or (HEXB and HEXA) or HEXB | -
N-acetylgalactosamine-4-sulfatase, lysosomal | Chondroitin sulfate B / dermatan sulfate (IdoA2S-GalNAc4S), free chain + H2O ⇌ Chondroitin sulfate B / dermatan sulfate (IdoA2S-GalNAc4S), degradation product 1 + H+ + Sulfate | lysosome | - | ARSB or ARSB | -
Beta-N-acetylhexosaminidase, lysosomal | Chondroitin sulfate B / dermatan sulfate (IdoA2S-GalNAc4S), degradation product 1 + H2O → N-Acetyl-D-galactosamine + Chondroitin sulfate B / dermatan sulfate (IdoA2S-GalNAc4S), degradation product 2 | lysosome | - | (HEXB and HEXA) or HEXA or HEXB | -
Iduronate-2-sulfatase, lysosomal | Chondroitin sulfate B / dermatan sulfate (IdoA2S-GalNAc4S), degradation product 2 + H2O → Chondroitin sulfate B / dermatan sulfate (IdoA2S-GalNAc4S), degradation product 3 + H+ + Sulfate | lysosome | - | IDS or IDS | -
Alpha-L-iduronidase, lysosomal | Chondroitin sulfate B / dermatan sulfate (IdoA2S-GalNAc4S), degradation product 3 + H2O → Chondroitin sulfate A (GalNAc4S-GlcA), degradation product 3 + L-Iduronate | lysosome | - | IDUA | -
N-acetylgalactosamine-4-sulfatase, lysosomal | Chondroitin sulfate E (GalNAc4,6diS-GlcA), free chain + H2O ⇌ Chondroitin sulfate E (GalNAc4,6diS-GlcA), degradation product 1 + H+ + Sulfate | lysosome | - | ARSB or ARSB | -
N-acetylgalactosamine-6-sulfatase, lysosomal | Chondroitin sulfate E (GalNAc4,6diS-GlcA), degradation product 1 + H2O ⇌ Chondroitin sulfate E (GalNAc4,6diS-GlcA), degradation product 2 + H+ + Sulfate | lysosome | - | GLB1 and CTSA and NEU1 and GALNS | -
Beta-N-acetylhexosaminidase, lysosomal | Chondroitin sulfate E (GalNAc4,6diS-GlcA), degradation product 2 + H2O → N-Acetyl-D-galactosamine + Chondroitin sulfate E (GalNAc4,6diS-GlcA), degradation product 3 | lysosome | - | HEXA or (HEXB and HEXA) or HEXB | -
Beta-glucuronidase, lysosomal | Chondroitin sulfate E (GalNAc4,6diS-GlcA), degradation product 3 + H2O → Chondroitin sulfate E (GalNAc4,6diS-GlcA), degradation product 4 + D-Glucuronate | lysosome | - | GUSB | -
Beta-N-acetylhexosaminidase A, lysosomal | Chondroitin sulfate E (GalNAc4,6diS-GlcA), degradation product 4 + 3 H2O → N-Acetyl-D-galactosamine + Chondroitin sulfate E (GalNAc4,6diS-GlcA), degradation product 7 + 2 H+ + 2 Sulfate | lysosome | - | HEXA or (HEXA and HEXB) | -
Degradation of proteoglycan linkage region, lysosomal | Chondroitin sulfate E (GalNAc4,6diS-GlcA), degradation product 7 + 5 H2O → 2 D-Galactose + D-Glucuronate + 2 H+ + 2 Sulfate + D-Xylose | lysosome | - | - | -
N-acetylgalactosamine-4-sulfatase, lysosomal | Chondroitin sulfate E (GalNAc4,6diS-GlcA), degradation product 4 + H2O ⇌ Chondroitin sulfate E (GalNAc4,6diS-GlcA), degradation product 5 + H+ + Sulfate | lysosome | - | ARSB or ARSB | -
N-acetylgalactosamine-6-sulfatase, lysosomal | Chondroitin sulfate E (GalNAc4,6diS-GlcA), degradation product 5 + H2O ⇌ Chondroitin sulfate E (GalNAc4,6diS-GlcA), degradation product 6 + H+ + Sulfate | lysosome | - | NEU1 and CTSA and GLB1 and GALNS | -
Beta-N-acetylhexosaminidase, lysosomal | Chondroitin sulfate E (GalNAc4,6diS-GlcA), degradation product 6 + H2O → N-Acetyl-D-galactosamine + Chondroitin sulfate E (GalNAc4,6diS-GlcA), degradation product 7 | lysosome | - | HEXA or HEXB or (HEXA and HEXB) | -
N-acetylgalactosamine-6-sulfatase, lysosomal | Chondroitin sulfate C (GalNAc6S-GlcA), free chain + H2O ⇌ Chondroitin sulfate C (GalNAc6S-GlcA), degradation product 1 + H+ + Sulfate | lysosome | - | GALNS and NEU1 and CTSA and GLB1 | -
Beta-N-acetylhexosaminidase, lysosomal | Chondroitin sulfate C (GalNAc6S-GlcA), degradation product 1 + H2O → N-Acetyl-D-galactosamine + Chondroitin sulfate C (GalNAc6S-GlcA), degradation product 2 | lysosome | - | HEXA or (HEXA and HEXB) or HEXB | -
Beta-glucuronidase, lysosomal | Chondroitin sulfate C (GalNAc6S-GlcA), degradation product 2 + H2O → Chondroitin sulfate C (GalNAc6S-GlcA), degradation product 3 + D-Glucuronate | lysosome | - | GUSB | -
Beta-N-acetylhexosaminidase A, lysosomal | Chondroitin sulfate C (GalNAc6S-GlcA), degradation product 3 + 2 H2O → N-Acetyl-D-galactosamine + Chondroitin sulfate C (GalNAc6S-GlcA), degradation product 5 + H+ + Sulfate | lysosome | - | HEXA or (HEXA and HEXB) | -
Degradation of proteoglycan linkage region, lysosomal | Chondroitin sulfate C (GalNAc6S-GlcA), degradation product 5 + 4 H2O → 2 D-Galactose + D-Glucuronate + H+ + Sulfate + D-Xylose | lysosome | - | - | -
N-acetylgalactosamine-6-sulfatase, lysosomal | Chondroitin sulfate C (GalNAc6S-GlcA), degradation product 3 + H2O ⇌ Chondroitin sulfate C (GalNAc6S-GlcA), degradation product 4 + H+ + Sulfate | lysosome | - | NEU1 and GLB1 and CTSA and GALNS | -
Beta-N-acetylhexosaminidase, lysosomal | Chondroitin sulfate C (GalNAc6S-GlcA), degradation product 4 + H2O → N-Acetyl-D-galactosamine + Chondroitin sulfate C (GalNAc6S-GlcA), degradation product 5 | lysosome | - | HEXB or (HEXB and HEXA) or HEXA | -
N-acetylgalactosamine-6-sulfatase, lysosomal | Chondroitin sulfate D (GlcNAc6S-GlcA2S), free chain + H2O ⇌ Chondroitin sulfate D (GlcNAc6S-GlcA2S), degradation product 1 + H+ + Sulfate | lysosome | - | CTSA and GLB1 and NEU1 and GALNS | -
Beta-N-acetylhexosaminidase, lysosomal | Chondroitin sulfate D (GlcNAc6S-GlcA2S), degradation product 1 + H2O → N-Acetyl-D-galactosamine + Chondroitin sulfate D (GlcNAc6S-GlcA2S), degradation product 2 | lysosome | - | HEXB or HEXA or (HEXB and HEXA) | -
Glucuronate-2-sulfatase, lysosomal | Chondroitin sulfate D (GlcNAc6S-GlcA2S), degradation product 2 + H2O → Chondroitin sulfate D (GlcNAc6S-GlcA2S), degradation product 3 + H+ + Sulfate | lysosome | - | - | -
Beta-glucuronidase, lysosomal | Chondroitin sulfate D (GlcNAc6S-GlcA2S), degradation product 3 + H2O → Chondroitin sulfate D (GlcNAc6S-GlcA2S), degradation product 4 + D-Glucuronate | lysosome | - | GUSB | -
Beta-N-acetylhexosaminidase A, lysosomal | Chondroitin sulfate D (GlcNAc6S-GlcA2S), degradation product 4 + 2 H2O → N-Acetyl-D-galactosamine + Chondroitin sulfate D (GlcNAc6S-GlcA2S), degradation product 6 + H+ + Sulfate | lysosome | - | HEXA or (HEXA and HEXB) | -
Glucuronate-2-sulfatase, lysosomal | Chondroitin sulfate D (GlcNAc6S-GlcA2S), degradation product 6 + H2O → Chondroitin sulfate C (GalNAc6S-GlcA), degradation product 5 + H+ + Sulfate | lysosome | - | - | -
N-acetylgalactosamine-6-sulfatase, lysosomal | Chondroitin sulfate D (GlcNAc6S-GlcA2S), degradation product 4 + H2O ⇌ Chondroitin sulfate D (GlcNAc6S-GlcA2S), degradation product 5 + H+ + Sulfate | lysosome | - | GALNS and CTSA and GLB1 and NEU1 | -
Beta-N-acetylhexosaminidase, lysosomal | Chondroitin sulfate D (GlcNAc6S-GlcA2S), degradation product 5 + H2O → N-Acetyl-D-galactosamine + Chondroitin sulfate D (GlcNAc6S-GlcA2S), degradation product 6 | lysosome | - | HEXB or HEXA or (HEXA and HEXB) | -
Chondroitin sulfate B proteoglycan protease, lysosome (endosome) | Chondroitin sulfate B / dermatan sulfate (IdoA2S-GalNAc4S) proteoglycan + H2O → Protein-linked serine residue (glycosaminoglycan attachment site) + Chondroitin sulfate B / dermatan sulfate (IdoA2S-GalNAc4S), free chain | lysosome | - | - | -
Beta-N-acetylhexosaminidase A, lysosomal | Chondroitin sulfate B / dermatan sulfate (IdoA2S-GalNAc4S), free chain + 2 H2O → N-Acetyl-D-galactosamine + Chondroitin sulfate B / dermatan sulfate (IdoA2S-GalNAc4S), degradation product 2 + H+ + Sulfate | lysosome | - | (HEXA and HEXB) or HEXA | -
Chondroitin sulfate C proteoglycan protease, lysosome (endosome) | Chondroitin sulfate C (GalNAc6S-GlcA) proteoglycan + H2O → Protein-linked serine residue (glycosaminoglycan attachment site) + Chondroitin sulfate C (GalNAc6S-GlcA), free chain | lysosome | - | - | -
Beta-N-acetylhexosaminidase A, lysosomal | Chondroitin sulfate C (GalNAc6S-GlcA), free chain + 2 H2O → N-Acetyl-D-galactosamine + Chondroitin sulfate C (GalNAc6S-GlcA), degradation product 2 + H+ + Sulfate | lysosome | - | HEXA or (HEXB and HEXA) | -
Chondroitin sulfate D proteoglycan protease, lysosome (endosome) | Chondroitin sulfate D (GlcNAc6S-GlcA2S) proteoglycan + H2O → Protein-linked serine residue (glycosaminoglycan attachment site) + Chondroitin sulfate D (GlcNAc6S-GlcA2S), free chain | lysosome | - | - | -
Beta-N-acetylhexosaminidase A, lysosomal | Chondroitin sulfate D (GlcNAc6S-GlcA2S), free chain + 2 H2O → N-Acetyl-D-galactosamine + Chondroitin sulfate D (GlcNAc6S-GlcA2S), degradation product 2 + H+ + Sulfate | lysosome | - | (HEXA and HEXB) or HEXA | -
Chondroitin sulfate E proteoglycan protease, lysosome (endosome) | Chondroitin sulfate E (GalNAc4,6diS-GlcA) proteoglycan + H2O → Protein-linked serine residue (glycosaminoglycan attachment site) + Chondroitin sulfate E (GalNAc4,6diS-GlcA), free chain | lysosome | - | - | -
Beta-N-acetylhexosaminidase A, lysosomal | Chondroitin sulfate E (GalNAc4,6diS-GlcA), free chain + 3 H2O → N-Acetyl-D-galactosamine + Chondroitin sulfate E (GalNAc4,6diS-GlcA), degradation product 3 + 2 H+ + 2 Sulfate | lysosome | - | HEXA or (HEXA and HEXB) | -